Enzyme: chlorophyll synthase
EC 2.5.1.62
Class: Transferases > Transferring alkyl or aryl groups, other than methyl groups > Transferring alkyl or aryl groups, other than methyl groups (only sub-subclass identified to date)
Systematic name: chlorophyllide-a:phytyl-diphosphate phytyltransferase

## Reaction
- chlorophyllide a + phytyl diphosphate = chlorophyll a + diphosphate

## Reactions in KEGG
- Chlorophyllide b + Phytyl diphosphate <=> Chlorophyll b + Diphosphate (R09067)
- Chlorophyllide + Phytyl diphosphate <=> Chlorophyll a + Diphosphate (R06284)

## Substrates
- chlorophyllide a; phytyl diphosphate

## Products
- chlorophyll a; diphosphate

## Pathways
- Porphyrin metabolism (map00860)
- Metabolic pathways (map01100)
- Biosynthesis of secondary metabolites (map01110)

## Comment
- Requires Mg2+. The enzyme is modified by binding of the first substrate, phytyl diphosphate, before reaction of the modified enzyme with the second substrate, chlorophyllide a, can occur. The reaction also occurs when phytyl diphosphate is replaced by geranylgeranyl diphosphate.

## Orthologs
- chlorophyll/bacteriochlorophyll a synthase (chlG, bchG, K04040): Arabidopsis G4

## History
- EC 2.5.1.62 created 2003

## References
- Schmid HC et al. Pre-loading of chlorophyll synthase with tetraprenyl diphosphate is an obligatory step in chlorophyll biosynthesis. Biol Chem 383:1769-78 (2002) PMID:12530542
- Oster U et al. Characterization of chlorophyll a and bacteriochlorophyll a synthases by heterologous expression in Escherichia coli. J Biol Chem 272:9671-6 (1997) PMID:9092496
- Rudiger W et al. Detection and partial characterization of activity of chlorophyll synthetase in etioplast membranes. Eur J Biochem 109:193-200 (1980) PMID:7408876
